myd88 (ZFIN:ZDB-GENE-040219-3)
Organism: Danio rerio
Type: Gene Ontology causal activity model

Annotated activities:
- myd88 acts causally upstream of or within neutrophil chemotaxis [mutant phenotype: PMID 24835391]
- myd88 acts causally upstream of or within response to molecule of bacterial origin [mutant phenotype: PMID 18954456]
- myd88 acts causally upstream of or within positive regulation of hematopoietic progenitor cell differentiation [mutant phenotype: PMID 25540193]
- myd88 acts causally upstream of or within defense response to bacterium [mutant phenotype: PMID 27917158]
- myd88 acts causally upstream of or within regulation of hematopoietic progenitor cell differentiation [genetic interaction: PMID 25540193]
- myd88 acts causally upstream of or within monocyte activation [mutant phenotype: PMID 28844797]
- myd88 acts causally upstream of or within activation of innate immune response [mutant phenotype: PMID 23471913]
- myd88 acts causally upstream of or within neutrophil activation involved in immune response [mutant phenotype: PMID 28844797]
- myd88 acts causally upstream of or within innate immune response [mutant phenotype: PMID 16552074]
- myd88 has protein binding; input sigirr [physical interaction: PMID 27206770]
- myd88 has protein binding; input irf1b [physical interaction: PMID 27496972]